Protein arginine methylation

Organism: Plasmodium falciparum 3D7
Source: Malaria Parasite Metabolic Pathways (MPMP)

Category: Biochemistry > Post-translational - Single amino acid modification

Roles in the map and the genes that fill them:
- fibrillarin, putative: PF3D7_1407100 (rRNA 2'-O-methyltransferase fibrillarin, putative)
- Histone H2a: PF3D7_0617800 (histone H2A)
- Histone H3: PF3D7_0610400 (histone H3); PF3D7_1333700 (histone H3-like centromeric protein CSE4)
- Histone H4: PF3D7_1105000 (histone H4)
- ribonucleoprotein: PF3D7_1414800 (small nuclear ribonucleoprotein-associated protein B, putative)
- Small nuclear ribonucleoprotein D1: PF3D7_1125500 (small nuclear ribonucleoprotein Sm D1, putative)
- Small nuclear ribonucleoprotein Sm D3: PF3D7_0909800 (small nuclear ribonucleoprotein Sm D3, putative)
- transcription elongation factor SPT5: PF3D7_0610900 (transcription elongation factor SPT5, putative)
- Type I protein arginine N-methyltransferase (EC 2.1.1.125): PF3D7_0811500 (histone-arginine methyltransferase CARM1, putative coactivator-associated arginine methyltransferase 1, putative)
- Type I protein arginine N-methyltransferase (EC 2.1.1.319): PF3D7_1426200 (protein arginine N-methyltransferase 1)
- Type II protein arginine N-methyltransferase (EC 2.1.1.320): PF3D7_1361000 (protein arginine N-methyltransferase 5, putative)
- U6 snRNA associated Sm-like protein: PF3D7_1107000 (U6 snRNA-associated Sm-like protein LSm4, putative)
